1-deoxy-D-xylulose 5-phosphate biosynthesis in Haemophilus influenzae (strain 86-028NP)

Class: Metabolic intermediate biosynthesis

Sub-pathway: 1-deoxy-D-xylulose 5-phosphate from D-glyceraldehyde 3-phosphate and pyruvate
Step 1 of 1: 1-deoxy-D-xylulose-5-phosphate synthase, gene dxs (NTHI1691), UniProt Q4QKG6, EC 2.2.1.7
  D-glyceraldehyde 3-phosphate + pyruvate + H(+) = 1-deoxy-D-xylulose 5-phosphate + CO2 [RHEA:12605]
  Cofactors: Mg(2+), thiamine diphosphate
  Function: Catalyzes the acyloin condensation reaction between C atoms 2 and 3 of pyruvate and glyceraldehyde 3-phosphate to yield 1-deoxy-D-xylulose-5-phosphate (DXP).
  Evidence for the pathway: by sequence model
